Organism: Homo sapiens
EC: 2.5.1.18
Copies in the complex: 2

Reactions catalysed:
NAPQI + Glutathione => Acetaminophen cystein + Water

Function:
Conjugation of reduced glutathione to a wide number of exogenous and endogenous hydrophobic electrophiles. Regulates negatively CDK5 activity via p25/p35 translocation to prevent neurodegeneration.

Enzyme or complex: Glutathione S-transferase P (GSTP1, UniProt P09211)